Chloroquine (part 1 of 5)
Homo sapiens, Comparative Toxicogenomics Database, MeSH D002738

Chloroquine results in decreased expression of protein:
- ABCB1, ABCC1, ABCC2, ABCG2, BECN1, CD274 (PMID 27692344)
- CHUK, IKBKB, IKBKG, NFKB1, RELA (PMID 26116531)
- EGFR, ERBB2, ERBB3 (PMID 20332299)
- MMP2, MMP9, TLR9 (PMID 24273604)
- AQP2, SLC12A1 (PMID 22791344)
- IL6, TNF (PMID 10638776)
- GLUL (PMID 36482696)
- IL2 (PMID 7554381)

Chloroquine results in increased expression of protein:
- GABARAPL2, NCOA4, RHOB (PMID 36482696)
- DDIT3, TRIB3 (PMID 30482226)
- ATG5 (PMID 30338810)
- ATP1A1 (PMID 26750564)
- BNIP3 (PMID 26853465)
- CASP3 (PMID 25266202)
- CDKN1A (PMID 12243503)
- CTSB (PMID 39701484)
- MAP1LC3A (PMID 30280407)
- MAP1LC3B (PMID 28600121)
- MMP13 (PMID 24273604)
- MTTP (PMID 34516972)
- RBPJ (PMID 22302987)
- SQSTM1 (PMID 21858812)
- TNFRSF10A (PMID 27692344)

Chloroquine results in decreased expression of mRNA:
- ABCB1, ABCC1, ABCC2, ABCG2 (PMID 27692344)
- ATG9A, TMEM41B, ULK1, VMP1 (PMID 39701484)
- MMP2, MMP9 (PMID 24273604)
- BECN1 (PMID 25987058)
- IL1B (PMID 29594315)
- IL2 (PMID 7554381)
- TIMP1 (PMID 30551460)

Chloroquine results in increased expression of mRNA:
- FTH1, MMP9, NCOA4 (PMID 30551460)
- BECN1, SQSTM1 (PMID 39701484)
- CCL2, CXCL8 (PMID 15139008)
- CLDN1, OCLN (PMID 25752684)
- MMP13, TLR9 (PMID 24273604)
- CALR (PMID 30482226)
- MAP1LC3B (PMID 24095927)

Chloroquine affects the localization of protein:
- ARCN1, EEA1, GOLGA2, M6PR, TGOLN2 (PMID 29940786)
- APOD (PMID 28182653)
- SLCO1B1 (PMID 26750564)

Chloroquine results in increased cleavage of protein:
- CASP3, CASP9 (PMID 23151917)
- CASP8 (PMID 27692344)
- MAP1LC3B (PMID 29248574)
- PARP1 (PMID 28906492)

Chloroquine results in decreased activity of protein:
- TLR7, TLR8 (PMID 27385120)
- CTSB (PMID 30338810)
- CYP2D6 (PMID 12756207)
- CYP3A4 (PMID 11124226)

Chloroquine results in increased expression of:
- IL1A, IL1B, IL6, LTB, TNF (PMID 15139008)

Chloroquine results in increased phosphorylation of protein:
- MAPK1, MAPK3 (PMID 18055026)
- ATM (PMID 18089834)

Chloroquine results in decreased secretion of protein:
- CCL11, CCL2, IL6 (PMID 29772762)

Chloroquine results in increased activity of:
- CDKN1A, TP53 (PMID 18089834)

Chloroquine results in increased expression of protein modified form:
- MAP1LC3A (PMID 30871063)
- MAP1LC3B (PMID 26409479)

Chloroquine results in increased activity of protein:
- RELA (PMID 15139008)
- TP53 (PMID 12082016)

Chloroquine results in decreased phosphorylation of protein:
- AKT1 (PMID 24990399)

Chloroquine results in increased expression of protein alternative form:
- CEBPB (PMID 30482226)

Chloroquine results in increased lipidation of protein:
- MAP1LC3B (PMID 23880069)

Chloroquine results in increased stability of mRNA:
- SIRT3 (PMID 35302183)

Chloroquine results in increased expression of protein mutant form:
- SNCA (PMID 32489702)

Interactions in context:
- Bortezomib promotes the reaction [Chloroquine results in decreased expression of ABCB1 mRNA] (PMID 30482226)
- Bortezomib promotes the reaction [Chloroquine results in decreased expression of and results in increased nitrosation of ABCB1 protein] (PMID 30482226)
- Chloroquine promotes the reaction [Bortezomib results in decreased expression of ABCB1 mRNA] (PMID 30482226)
- Chloroquine promotes the reaction [Bortezomib results in decreased expression of and results in increased nitrosation of ABCB1 protein] (PMID 30482226)
- Chloroquine promotes the reaction [Cisplatin results in decreased expression of ABCB1 mRNA] (PMID 25987058)
- Chloroquine promotes the reaction [Cisplatin results in decreased expression of ABCB1 protein] (PMID 25987058)
- Chloroquine results in decreased expression of and results in increased nitrosation of ABCB1 protein (PMID 30482226)
- Chloroquine promotes the reaction [ABL1 protein mutant form binds to BECN1 protein] (PMID 33070465)
- Chloroquine promotes the reaction [ABL1 protein mutant form binds to YWHAQ protein] (PMID 33070465)
- Chloroquine inhibits the reaction [Particulate Matter results in increased expression of ACSL4 protein] (PMID 36700298)
- Chloroquine inhibits the reaction [sodium arsenite results in increased expression of ACTA2 protein] (PMID 38477077)
- Chloroquine inhibits the reaction [formosanin C results in decreased phosphorylation of AKT1 protein] (PMID 27180204)
- Chloroquine inhibits the reaction [ANGPTL8 protein results in decreased expression of SQSTM1 protein] (PMID 24262987)
- Chloroquine inhibits the reaction [AVP protein affects the localization of AQP2 protein] (PMID 22791344)
- Chloroquine inhibits the reaction [Riluzole results in increased degradation of and results in decreased expression of AR protein] (PMID 30280407)
- Chloroquine inhibits the reaction [Riluzole results in increased degradation of and results in decreased expression of AR protein alternative form] (PMID 30280407)
- Chloroquine inhibits the reaction [hydroxyethyl methacrylate results in increased expression of ATG5 protein] (PMID 28184909)
- Chloroquine promotes the reaction [Arsenic Trioxide results in increased expression of ATG5 protein] (PMID 30338810)
- [Chloroquine co-treated with Acetylcysteine] results in decreased expression of ATG9A mRNA (PMID 39701484)
- Chloroquine inhibits the reaction [AVP protein affects the localization of SLC14A2 protein] (PMID 22791344)
- Chloroquine affects the folding of and results in increased activity of BAX protein (PMID 23151917)
- Chloroquine inhibits the reaction [formosanin C results in increased expression of BAX protein] (PMID 27180204)
- Chloroquine promotes the reaction [dactolisib affects the folding of and results in increased activity of BAX protein] (PMID 23151917)
- dactolisib promotes the reaction [Chloroquine affects the folding of and results in increased activity of BAX protein] (PMID 23151917)
- Chloroquine inhibits the reaction [formosanin C results in decreased expression of BCL2 protein] (PMID 27180204)
- Carboplatin promotes the reaction [Chloroquine results in decreased expression of BECN1 protein] (PMID 27692344)
- [Chloroquine co-treated with Acetylcysteine] results in increased expression of BECN1 mRNA (PMID 39701484)
- Chloroquine inhibits the reaction [Cisplatin results in increased expression of BECN1 protein] (PMID 25987058)
- Chloroquine inhibits the reaction [hydroxyethyl methacrylate results in increased expression of BECN1 protein] (PMID 28184909)
- Chloroquine promotes the reaction [Carboplatin results in decreased expression of BECN1 protein] (PMID 27692344)
- Chloroquine promotes the reaction [XPO1 protein binds to BECN1 protein] (PMID 33070465)
- Chloroquine inhibits the reaction [[Dexamethasone co-treated with ascorbate-2-phosphate co-treated with beta-glycerophosphoric acid] results in increased expression of BGLAP mRNA] (PMID 23111315)
- Chloroquine promotes the reaction [Immunologic Factors results in decreased expression of BIRC5 protein] (PMID 27823620)
- vistusertib inhibits the reaction [Chloroquine results in increased expression of BNIP3 protein] (PMID 26853465)
- Chloroquine inhibits the reaction [[WEHI-539 co-treated with venetoclax co-treated with hydroquinone] results in decreased expression of BTRC mRNA] (PMID 35561756)
- Chloroquine inhibits the reaction [[WEHI-539 co-treated with venetoclax] results in decreased expression of BTRC mRNA] (PMID 35561756)
- Chloroquine inhibits the reaction [[WEHI-539 co-treated with venetoclax] results in decreased expression of BTRC protein] (PMID 35561756)
- CEBPB protein alternative form promotes the reaction [[Chloroquine co-treated with Bortezomib] results in increased expression of and affects the localization of CALR protein] (PMID 30482226)
- CEBPB protein alternative form promotes the reaction [[Chloroquine co-treated with Bortezomib] results in increased expression of CALR mRNA] (PMID 30482226)
- CEBPB protein alternative form promotes the reaction [Chloroquine results in increased expression of and affects the localization of CALR protein] (PMID 30482226)
- CEBPB protein alternative form promotes the reaction [Chloroquine results in increased expression of CALR mRNA] (PMID 30482226)
- [CEBPB protein alternative form results in increased susceptibility to Doxorubicin] promotes the reaction [[Bortezomib co-treated with Chloroquine] results in increased expression of and affects the localization of CALR protein] (PMID 30482226)
- [CEBPB protein alternative form results in increased susceptibility to Doxorubicin] promotes the reaction [[Bortezomib co-treated with Chloroquine] results in increased expression of CALR mRNA] (PMID 30482226)
- [CEBPB protein alternative form results in increased susceptibility to Doxorubicin] promotes the reaction [Chloroquine results in increased expression of and affects the localization of CALR protein] (PMID 30482226)
- [CEBPB protein alternative form results in increased susceptibility to Doxorubicin] promotes the reaction [Chloroquine results in increased expression of CALR mRNA] (PMID 30482226)
- [Chloroquine co-treated with Bortezomib] promotes the reaction [CEBPB protein alternative form binds to CALR promoter] (PMID 30482226)
- [Chloroquine co-treated with Bortezomib] results in increased expression of and affects the localization of CALR protein (PMID 30482226)
- [Chloroquine co-treated with Bortezomib] results in increased expression of CALR mRNA (PMID 30482226)
- Chloroquine promotes the reaction [CEBPB protein alternative form binds to CALR promoter] (PMID 30482226)
- Chloroquine results in increased expression of and affects the localization of CALR protein (PMID 30482226)
- DDIT3 protein affects the reaction [Chloroquine affects the localization of CALR protein] (PMID 30482226)
- DDIT3 protein affects the reaction [[Chloroquine co-treated with Bortezomib] affects the localization of CALR protein] (PMID 30482226)
- Doxorubicin promotes the reaction [Chloroquine affects the localization of CALR protein] (PMID 30482226)
- Doxorubicin promotes the reaction [[Chloroquine co-treated with Bortezomib] affects the localization of CALR protein] (PMID 30482226)
- 1,3-dihydroxy-4,4,5,5-tetramethyl-2-(4-carboxyphenyl)tetrahydroimidazole inhibits the reaction [[Chloroquine co-treated with Bortezomib] results in increased cleavage of CASP3 protein] (PMID 30482226)
- 1,3-dihydroxy-4,4,5,5-tetramethyl-2-(4-carboxyphenyl)tetrahydroimidazole inhibits the reaction [Chloroquine results in increased cleavage of CASP3 protein] (PMID 30482226)
- 1-(4-(4-propionylpiperazin-1-yl)-3-(trifluoromethyl)phenyl)-9-(quinolin-3-yl)benzo(h)(1,6)naphthyridin-2(1H)-one inhibits the reaction [[Bortezomib co-treated with Chloroquine] results in increased cleavage of CASP3 protein] (PMID 30482226)
- 1-(4-(4-propionylpiperazin-1-yl)-3-(trifluoromethyl)phenyl)-9-(quinolin-3-yl)benzo(h)(1,6)naphthyridin-2(1H)-one inhibits the reaction [Chloroquine results in increased cleavage of CASP3 protein] (PMID 30482226)
- [aloxistatin co-treated with pepstatin] inhibits the reaction [[vistusertib co-treated with Chloroquine] results in increased activity of CASP3 protein] (PMID 26853465)
- Betulinic Acid inhibits the reaction [[Chloroquine co-treated with Bortezomib] results in increased cleavage of CASP3 protein] (PMID 30482226)
- [Bortezomib co-treated with Chloroquine] results in increased cleavage of CASP3 protein (PMID 30482226)
- CA 074 methyl ester inhibits the reaction [[capivasertib co-treated with Chloroquine] results in increased activity of CASP3 protein] (PMID 26853465)
- CA 074 methyl ester inhibits the reaction [[vistusertib co-treated with Chloroquine] results in increased activity of CASP3 protein] (PMID 26853465)
- [capivasertib co-treated with Chloroquine] results in increased activity of CASP3 protein (PMID 26853465)
- [Chloroquine co-treated with aumolertinib] results in increased cleavage of CASP3 protein (PMID 34219533)
- [Chloroquine co-treated with vandetanib] results in increased activity of CASP3 protein (PMID 23799852)
- Chloroquine inhibits the reaction [alpinetin inhibits the reaction [TNF protein results in increased cleavage of CASP3 protein]] (PMID 31676321)
- Chloroquine inhibits the reaction [betulin results in increased cleavage of CASP3 protein] (PMID 32190974)
- Chloroquine inhibits the reaction [Biological Products results in increased cleavage of CASP3 protein] (PMID 28219700)
- Chloroquine inhibits the reaction [Cadmium results in increased cleavage of CASP3 protein] (PMID 30985881)
- Chloroquine inhibits the reaction [formosanin C results in increased expression of and results in increased cleavage of CASP3 protein] (PMID 27180204)
- Chloroquine promotes the reaction [Amiodarone results in increased cleavage of CASP3 protein] (PMID 32651653)
- Chloroquine promotes the reaction [Arsenic Trioxide results in increased cleavage of CASP3 protein] (PMID 30338810)
- Chloroquine promotes the reaction [Biological Products results in increased expression of and results in increased cleavage of CASP3 protein] (PMID 30465897)
- Chloroquine promotes the reaction [Cisplatin results in increased expression of CASP3 protein] (PMID 25987058)
- Chloroquine promotes the reaction [dactolisib results in increased cleavage of CASP3 protein] (PMID 23151917)
- Chloroquine promotes the reaction [fosbretabulin results in increased cleavage of CASP3 protein] (PMID 28906492)
- Chloroquine promotes the reaction [SC-66 compound results in increased cleavage of CASP3 protein] (PMID 37741534)
- Chloroquine promotes the reaction [usnic acid results in increased activity of CASP3 protein] (PMID 25078063)
- dactolisib promotes the reaction [Chloroquine results in increased cleavage of CASP3 protein] (PMID 23151917)
- DDIT3 protein affects the reaction [[Chloroquine co-treated with Bortezomib] results in increased cleavage of CASP3 protein] (PMID 30482226)
- DDIT3 protein affects the reaction [Chloroquine results in increased cleavage of CASP3 protein] (PMID 30482226)
- Doxorubicin promotes the reaction [[Chloroquine co-treated with Bortezomib] results in increased cleavage of CASP3 protein] (PMID 30482226)
- Doxorubicin promotes the reaction [Chloroquine results in increased cleavage of CASP3 protein] (PMID 30482226)
- NDRG1 protein affects the reaction [Chloroquine promotes the reaction [fosbretabulin results in increased cleavage of CASP3 protein]] (PMID 28906492)
- NDRG1 protein affects the reaction [Chloroquine results in increased cleavage of CASP3 protein] (PMID 28906492)
- Nitroprusside promotes the reaction [[Chloroquine co-treated with Bortezomib] results in increased cleavage of CASP3 protein] (PMID 30482226)
- Nitroprusside promotes the reaction [Chloroquine results in increased cleavage of CASP3 protein] (PMID 30482226)
- [vistusertib co-treated with Chloroquine] results in increased activity of CASP3 protein (PMID 26853465)
- Chloroquine promotes the reaction [usnic acid results in increased activity of CASP7 protein] (PMID 25078063)
- Chloroquine promotes the reaction [fosbretabulin results in increased cleavage of CASP8 protein] (PMID 28906492)
- [Chloroquine co-treated with vandetanib] results in increased activity of CASP9 protein (PMID 23799852)
- Chloroquine inhibits the reaction [hydroxyethyl methacrylate results in increased expression of CASP9 mRNA] (PMID 28184909)
- Chloroquine promotes the reaction [dactolisib results in increased cleavage of CASP9 protein] (PMID 23151917)
- Chloroquine promotes the reaction [fosbretabulin results in increased cleavage of CASP9 protein] (PMID 28906492)
- dactolisib promotes the reaction [Chloroquine results in increased cleavage of CASP9 protein] (PMID 23151917)
- Acetylcysteine inhibits the reaction [Chloroquine results in increased expression of CCL2 mRNA] (PMID 15139008)
- benzyloxycarbonylleucyl-leucyl-leucine aldehyde inhibits the reaction [Chloroquine results in increased expression of CCL2 mRNA] (PMID 15139008)
- diphenyliodonium inhibits the reaction [Chloroquine results in increased expression of CCL2 mRNA] (PMID 15139008)
- Tosylphenylalanyl Chloromethyl Ketone inhibits the reaction [Chloroquine results in increased expression of CCL2 mRNA] (PMID 15139008)
- Chloroquine inhibits the reaction [pterostilbene inhibits the reaction [Ethanol results in increased expression of CCN1 protein]] (PMID 34405320)
- [Chloroquine co-treated with flavokawain B] results in decreased expression of CDKN1A protein (PMID 30025493)
- Chloroquine inhibits the reaction [Doxorubicin results in increased expression of CDKN1A protein] (PMID 22927544)
- 1,3-dihydroxy-4,4,5,5-tetramethyl-2-(4-carboxyphenyl)tetrahydroimidazole inhibits the reaction [[Bortezomib co-treated with Chloroquine] results in increased expression of CEBPB protein alternative form] (PMID 30482226)
- 1-(4-(4-propionylpiperazin-1-yl)-3-(trifluoromethyl)phenyl)-9-(quinolin-3-yl)benzo(h)(1,6)naphthyridin-2(1H)-one inhibits the reaction [[Bortezomib co-treated with Chloroquine] results in increased expression of CEBPB protein alternative form] (PMID 30482226)
- 1-(4-(4-propionylpiperazin-1-yl)-3-(trifluoromethyl)phenyl)-9-(quinolin-3-yl)benzo(h)(1,6)naphthyridin-2(1H)-one inhibits the reaction [Chloroquine results in increased expression of CEBPB protein alternative form] (PMID 30482226)
- Betulinic Acid inhibits the reaction [[Chloroquine co-treated with Bortezomib] results in increased expression of CEBPB protein alternative form] (PMID 30482226)
- [Chloroquine co-treated with Bortezomib] results in increased expression of CEBPB protein alternative form (PMID 30482226)
- Doxorubicin promotes the reaction [[Chloroquine co-treated with Bortezomib] results in increased expression of CEBPB protein alternative form] (PMID 30482226)
- Doxorubicin promotes the reaction [Chloroquine results in increased expression of CEBPB protein alternative form] (PMID 30482226)
- Chloroquine inhibits the reaction [temsirolimus results in decreased expression of CIP2A protein] (PMID 24493623)
- Chloroquine inhibits the reaction [caffeic acid phenethyl ester results in decreased expression of CLDN2 protein] (PMID 29597147)
- Chloroquine inhibits the reaction [sodium arsenite results in increased expression of COL1A1 protein] (PMID 38477077)
- [quizartinib co-treated with spautin-1 co-treated with Chloroquine] results in increased transport of and affects the localization of CTSA protein (PMID 30821613)
- [Acetylcysteine co-treated with Chloroquine] results in increased expression of CTSB protein (PMID 39701484)
- [Chloroquine co-treated with dactolisib] affects the localization of CTSB protein (PMID 23151917)
- Chloroquine inhibits the reaction [Arsenic Trioxide results in increased activity of CTSB protein] (PMID 30338810)
- [quizartinib co-treated with spautin-1 co-treated with Chloroquine] results in increased transport of and affects the localization of CTSB protein (PMID 30821613)
- [quizartinib co-treated with spautin-1 co-treated with Chloroquine] results in increased transport of and affects the localization of CTSD protein (PMID 30821613)
- Chloroquine inhibits the reaction [CpG ODN 2216 results in increased expression of CXCL10 protein] (PMID 26682054)
- Chloroquine inhibits the reaction [gardiquimod results in increased expression of CXCL10 protein] (PMID 26682054)
- Chloroquine inhibits the reaction [Poly I-C results in increased expression of CXCL10 protein] (PMID 26682054)
- Acetylcysteine inhibits the reaction [Chloroquine results in increased expression of CXCL8 mRNA] (PMID 15139008)
- benzyloxycarbonylleucyl-leucyl-leucine aldehyde inhibits the reaction [Chloroquine results in increased expression of CXCL8 mRNA] (PMID 15139008)
- [Chloroquine co-treated with lipopolysaccharide, E. coli O26-B6] results in decreased expression of CXCL8 mRNA (PMID 29594315)
- Chloroquine inhibits the reaction [SSB protein results in increased expression of CXCL8 mRNA] (PMID 25915936)
- Chloroquine inhibits the reaction [SSB protein results in increased secretion of CXCL8 protein] (PMID 25915936)
- diphenyliodonium inhibits the reaction [Chloroquine results in increased expression of CXCL8 mRNA] (PMID 15139008)
- Tosylphenylalanyl Chloromethyl Ketone inhibits the reaction [Chloroquine results in increased expression of CXCL8 mRNA] (PMID 15139008)
- Chloroquine inhibits the reaction [CYP1A2 protein results in increased metabolism of Tacrine] (PMID 7946932)
- CYP2C8 polymorphism affects the metabolism of Chloroquine (PMID 19560616)
- CYP2C8 protein affects the metabolism of Chloroquine (PMID 12920490)
- CYP2C8 protein results in increased metabolism of Chloroquine (PMID 17286541)
- [CYP2C8 protein results in increased metabolism of Chloroquine] which results in increased abundance of desethylchloroquine (PMID 12756207, 12967198)
- Quercetin inhibits the reaction [[CYP2C8 protein results in increased metabolism of Chloroquine] which results in increased abundance of desethylchloroquine] (PMID 12967198)
- CYP2D6 protein affects the metabolism of Chloroquine (PMID 12920490)
- [CYP2D6 protein results in increased metabolism of Chloroquine] which results in increased abundance of desethylchloroquine (PMID 12756207)
- CYP3A4 protein affects the metabolism of Chloroquine (PMID 12920490)
- [CYP3A4 protein results in increased metabolism of Chloroquine] which results in increased abundance of desethylchloroquine (PMID 12756207)
- Chloroquine promotes the reaction [CYP7A1 protein results in increased expression of MAP1LC3B protein modified form] (PMID 28275691)
- CYP7A1 mRNA promotes the reaction [Chloroquine results in increased expression of MAP1LC3B protein modified form] (PMID 28275691)
- 1,3-dihydroxy-4,4,5,5-tetramethyl-2-(4-carboxyphenyl)tetrahydroimidazole inhibits the reaction [[Chloroquine co-treated with Bortezomib] results in increased expression of DDIT3 protein] (PMID 30482226)
- 1-(4-(4-propionylpiperazin-1-yl)-3-(trifluoromethyl)phenyl)-9-(quinolin-3-yl)benzo(h)(1,6)naphthyridin-2(1H)-one inhibits the reaction [[Bortezomib co-treated with Chloroquine] results in increased expression of DDIT3 protein] (PMID 30482226)
- 1-(4-(4-propionylpiperazin-1-yl)-3-(trifluoromethyl)phenyl)-9-(quinolin-3-yl)benzo(h)(1,6)naphthyridin-2(1H)-one inhibits the reaction [[Chloroquine co-treated with Bortezomib] results in increased expression of DDIT3 protein] (PMID 30482226)
- 1-(4-(4-propionylpiperazin-1-yl)-3-(trifluoromethyl)phenyl)-9-(quinolin-3-yl)benzo(h)(1,6)naphthyridin-2(1H)-one inhibits the reaction [Chloroquine results in increased expression of DDIT3 protein] (PMID 30482226)
- Betulinic Acid inhibits the reaction [[Chloroquine co-treated with Bortezomib] results in increased expression of DDIT3 protein] (PMID 30482226)
- [Bortezomib co-treated with Chloroquine] results in increased expression of DDIT3 protein (PMID 30482226)
- Doxorubicin promotes the reaction [[Bortezomib co-treated with Chloroquine] results in increased expression of DDIT3 protein] (PMID 30482226)
- Doxorubicin promotes the reaction [Chloroquine results in increased expression of DDIT3 protein] (PMID 30482226)
- Nitroprusside promotes the reaction [[Chloroquine co-treated with Bortezomib] results in increased expression of DDIT3 protein] (PMID 30482226)
- Nitroprusside promotes the reaction [Chloroquine results in increased expression of DDIT3 protein] (PMID 30482226)
- Chloroquine inhibits the reaction [[quizartinib co-treated with spautin-1] results in increased degradation of DDX3X protein] (PMID 30821613)
- LAMP2 protein alternative form affects the reaction [[quizartinib co-treated with spautin-1 co-treated with Chloroquine] results in increased transport of and affects the localization of DDX3X protein] (PMID 30821613)
- [quizartinib co-treated with spautin-1 co-treated with Chloroquine] results in increased transport of and affects the localization of DDX3X protein (PMID 30821613)
- Chloroquine inhibits the reaction [EGF protein results in decreased expression of EGFR protein] (PMID 20332299)
- Chloroquine inhibits the reaction [MUC1 affects the expression of EGFR protein] (PMID 22457794)
- Chloroquine inhibits the reaction [sulindac sulfide results in decreased expression of EGFR protein] (PMID 20332299)
- Chloroquine inhibits the reaction [sulindac sulfone results in decreased expression of EGFR protein] (PMID 20332299)
- Chloroquine inhibits the reaction [tephrosin results in increased degradation of EGFR protein] (PMID 20056314)
- Chloroquine inhibits the reaction [[quizartinib co-treated with spautin-1] results in increased degradation of EIF4A1 protein] (PMID 30821613)
- LAMP2 protein alternative form affects the reaction [[quizartinib co-treated with spautin-1 co-treated with Chloroquine] results in increased transport of and affects the localization of EIF4A1 protein] (PMID 30821613)
- [quizartinib co-treated with spautin-1 co-treated with Chloroquine] results in increased transport of and affects the localization of EIF4A1 protein (PMID 30821613)
- Chloroquine inhibits the reaction [[quizartinib co-treated with spautin-1] results in increased degradation of EIF4H protein] (PMID 30821613)
- LAMP2 protein alternative form affects the reaction [[quizartinib co-treated with spautin-1 co-treated with Chloroquine] results in increased transport of and affects the localization of EIF4H protein] (PMID 30821613)
- [quizartinib co-treated with spautin-1 co-treated with Chloroquine] results in increased transport of and affects the localization of EIF4H protein (PMID 30821613)
- Chloroquine inhibits the reaction [tephrosin results in increased degradation of ERBB2 protein] (PMID 20056314)
- ERGIC3 protein promotes the reaction [Chloroquine results in increased expression of SQSTM1 protein] (PMID 27588471)
- Chloroquine inhibits the reaction [1-Methyl-4-phenylpyridinium results in decreased expression of and results in increased degradation of EVA1A protein] (PMID 36078115)
- Chloroquine inhibits the reaction [dorsomorphin results in decreased expression of FOXP3 mRNA] (PMID 31900833)
- Chloroquine inhibits the reaction [dorsomorphin results in decreased expression of FOXP3 protein] (PMID 31900833)
- Chloroquine affects the reaction [[PRKD2 protein affects the susceptibility to erastin] which affects the expression of FTH1 protein] (PMID 37951334)
- Chloroquine inhibits the reaction [[Antimony Potassium Tartrate results in increased abundance of Antimony] which results in decreased expression of FTH1 protein] (PMID 39954839)
- Chloroquine inhibits the reaction [Artesunate results in decreased expression of FTH1 mRNA] (PMID 30551460)
- Chloroquine inhibits the reaction [bisphenol A results in decreased expression of FTH1 protein] (PMID 38103660, 38326183)
- Chloroquine inhibits the reaction [Diquat results in decreased expression of and results in increased degradation of FTH1 protein] (PMID 38128689)
- Chloroquine affects the reaction [[PRKD2 protein affects the susceptibility to erastin] which affects the expression of FTL protein] (PMID 37951334)
- Chloroquine inhibits the reaction [[Antimony Potassium Tartrate results in increased abundance of Antimony] which results in decreased expression of FTL protein] (PMID 39954839)
- Chloroquine inhibits the reaction [Rotenone results in decreased expression of FUNDC1 protein] (PMID 32001317, 37156403)
- GAL3ST1 protein affects the reaction [Chloroquine results in increased lipidation of MAP1LC3B protein] (PMID 23880069)
- [Chloroquine co-treated with flavokawain B] results in decreased expression of GLB1 protein (PMID 30025493)
